UCP3 (uncoupling protein 3 (mitochondrial, proton carrier))
Signalling relations curated in SPIKE. Organism: Homo sapiens.

- Interacts with: YWHAQ (IP) [PMID 16713569]; YWHAB (IP) [PMID 16189514]